LY 117018
Bos taurus, Comparative Toxicogenomics Database, MeSH C025430

LY 117018 results in increased phosphorylation of protein:
- MAPK1, MAPK3 (PMID 18541231)

Interactions in context:
- Fulvestrant inhibits the reaction [LY 117018 results in increased phosphorylation of MAPK1 protein] (PMID 18541231)
- Fulvestrant inhibits the reaction [LY 117018 results in increased phosphorylation of MAPK3 protein] (PMID 18541231)

Effects on cell and tissue processes:
- 2-(2-amino-3-methoxyphenyl)-4H-1-benzopyran-4-one inhibits the reaction [LY 117018 inhibits the reaction [Hydrogen Peroxide results in increased apoptotic process]], in Carotid Arteries, Endothelial Cells, Cells, Cultured (PMID 18541231)
- Fulvestrant inhibits the reaction [LY 117018 inhibits the reaction [Hydrogen Peroxide results in increased apoptotic process]], in Carotid Arteries, Endothelial Cells, Cells, Cultured (PMID 18541231)
- LY 117018 inhibits the reaction [Hydrogen Peroxide results in increased apoptotic process], in Carotid Arteries, Endothelial Cells, Cells, Cultured (PMID 18541231)
